Organism: Homo sapiens

Steps (the source gives no order; links and order are inferred where one step's product is used by another):

Step 1. β-lactam antibiotics bind MrcB
β-lactam antibiotics such as penicillin G, cephalothin and ceftriaxone bind penicillin-binding proteins like MrcB at the transpeptidase domain and inhibit their activity, leading to arrest of cell growth and morphogenesis (King et al. 2017).
β-lactam antibiotics + MrcB -> MrcB:β-lactam antibiotics
Takes place in: cytosol
Where:
  β-lactam antibiotics = any of ceftriaxone, cephalothin, penicillin G
  ceftriaxone = ceftriaxone(1-) [Guide to Pharmacology:5326]
  cephalothin = cefalotin(1-) [Guide to Pharmacology:8798]
  penicillin G = benzoylpenicillin(1-) [Guide to Pharmacology:4796]
  MrcB:β-lactam antibiotics = complex of β-lactam antibiotics, MrcB
References, PMID: 27899450
Leads to: step 2

Step 2. MrcB elongates peptidoglycan
Penicillin-binding proteins like MrcB are bacterial enzymes that catalyze the final step in peptidoglycan layer formation, namely glycan elongation and transpeptidation (Nakagawa et al. 1984, Schwartz et al. 2002).
glycan (n) + lipid II -> DPUPP + glycan (n+1) + H+
Takes place in: cytosol
Enzyme or catalyst: MrcB, peptidoglycan glycosyltransferase activity (EC 2.4.99.28)
Negative regulators: MrcB:β-lactam antibiotics
Where:
  glycan (n) = [GlcNAc-(1->4)-Mur2Ac(oyl-L-Ala-gamma-D-Glu-L-Lys-D-Ala-D-Ala)]n-diphospho-ditrans,polycis-undecaprenol polyanion
  DPUPP = ditrans,polycis-undecaprenyl diphosphate(3-)
References, PMID: 6389538, 12369847

Step 3. Aminoglycoside antibiotics bind Kpn 16S rRNA
Gentamicin is an aminoglycoside antimicrobial. Aminoglycosides target bacterial protein synthesis by binding to the decoding site on the 16S rRNA part of the 30S ribosomal subunit, preventing the binding or moving of tRNA (Davies et al. 1965, François et al. 2005, Wilson 2014).
Aminoglycoside antibiotics + Kpn 16S rRNA (U33121) -> 16S rRNA:aminoglycoside antibiotics
Takes place in: cytosol
Negative regulators: 7mG-16S rRNA (Kpn) (U33121)
Where:
  Aminoglycoside antibiotics = any of amikacin, gentamicin, neomycin B, streptomycin, tobramycin
  amikacin = amikacin(4+) [Guide to Pharmacology:10894]
  gentamicin = gentamicin [Guide to Pharmacology:2427]
  neomycin B = neomycin B(5+) [Guide to Pharmacology:709]
  streptomycin = streptomycin [Guide to Pharmacology:10923]
  tobramycin = tobramycin [Guide to Pharmacology:10930]
  16S rRNA:aminoglycoside antibiotics = complex of Aminoglycoside antibiotics, Kpn 16S rRNA (U33121)
  7mG-16S rRNA (Kpn) (U33121): with monomethylated residue at 1405
References, PMID: 4284262, 24336183, 16214802

Step 4. Tetracycline antibiotics bind to 16S rRNA
It is generally assumed that tetracycline antibiotics bind to the 16S rRNA part of the 30S ribosomal subunit of bacteria, inhibiting protein synthesis, probably by inhibiting the binding of aminoacyl-tRNA to the ribosome. However, alternative hypotheses were not refuted, and the situation is still unclear (Anokhina et al., 2004; reviewed in Chukwudi, 2016; Chopra & Roberts, 2001).
16S rRNA (rrsA) + tetracyclines:Mg2+ -> 16S rRNA:tetracyclines:Mg2+
Takes place in: cytosol
Where:
  tetracyclines:Mg2+ = complex of tetracycline antibiotics, Mg2+
  tetracycline antibiotics = any of doxycycline, tetracycline
  doxycycline = doxycycline [Guide to Pharmacology:6464]
  tetracycline = tetracycline [Guide to Pharmacology:10927]
  16S rRNA:tetracyclines:Mg2+ = complex of 16S rRNA (rrsA), tetracyclines:Mg2+
References, PMID: 15141029, 11381101, 27246781

Step 5. Fluoroquinolones bind gyrase
The main bactericidal effect of fluoroquinolone antibiotics is binding the GyrA subunit of the bacterial gyrase complex. This inhibits negative supercoiling of closed circular double-stranded (ds-) DNA like the bacterial genome or plasmids, which prevents strand separation, and DNA replication, transcription, recombination and repair (reviewed in Ruiz et al., 2012; Shariati et al., 2022).
Fluoroquinolone antibiotics + gyrase -> Fluoroquinolones:gyrase
Takes place in: cytosol
Negative regulators: N-acetylciprofloxacin | Qnr:gyrase
Where:
  Fluoroquinolone antibiotics = any of ciprofloxacin, levofloxacin
  ciprofloxacin = ciprofloxacin [Guide to Pharmacology:10902]
  levofloxacin = levofloxacin [Guide to Pharmacology:10911]
  gyrase = complex of 2 GyrB, 2 GyrA
  Fluoroquinolones:gyrase = complex of Fluoroquinolone antibiotics, gyrase
  Qnr:gyrase = complex of Qnr, gyrase
References, PMID: 36620240, 22831841

Participating genes (0): 
Escherichia coli K-12 genes: gyrA, gyrB, mrcB
Klebsiella pneumoniae genes: U33121
Escherichia coli genes: qnr, rrsA

Pathway: Action of antimicrobials
Reactome R-HSA-9638771; GO: response to antibiotic (GO:0046677)

Parent pathway: Action of antimicrobials and antimicrobial resistance

Antimicrobial compounds kill microorganisms or inhibit their growth, either in the host, outside on the skin (antiseptics), or in the environment (disinfectants). In the host they are named after the target symbiont, for example antibiotics, antifungals, and antiparasitics. It suffices to permanently stop an essential pathway in the symbiont to kill it. Broad spectrum antimicrobials usually target a conserved pathway like protein synthesis or cell wall construction, in order to affect a whole taxonomic group (Arenz & Wilson 2016, Barry et al. 2007, Green 2002).
References, PMID: 17970228, 11901475, 27481773